# MtN3 and saliva related transmembrane protein
KEGG ortholog K15383

Functional classification:
  KEGG Orthology (KO) > Brite Hierarchies > Protein families: signaling and cellular processes > Transporters
  Transporters > Other transporters > Electrochemical potential-driven transporters

Cross-references:
  TC: 2.A.123

References:
  Xu Y et al. Structures of bacterial homologues of SWEET transporters in two distinct conformations. Nature 515:448-452 (2014) doi:10.1038/nature13670
